Drug: Phenolsulfonphthalein (JP18/NF)
KEGG drug D01200
Also called: Phenol red

## Properties
  Formula: C19H14O5S
  Exact mass: 354.0562
  Mol weight: 354.38

## Efficacy
  Diagnostic aid (renal function determination)

## Classification
  Anatomical Therapeutic Chemical (ATC) classification > V VARIOUS > V04 DIAGNOSTIC AGENTS > V04C OTHER DIAGNOSTIC AGENTS > V04CH Tests for renal function and ureteral injuries > V04CH03 Phenolsulfonphthalein
  Therapeutic category of drugs in Japan > 7  Agents not mainly for therapeutic purpose > 72  Intracorporeal diagnostic agents > 722  Various function testing reagents > 7225  Diagnostic reagents for renal function
  Drugs listed in the Japanese Pharmacopoeia > Chemicals

## Comment
  Same as: C12600
  Therapeutic category: 7225
  ATC code: V04CH03
  Product: D01200<JP>

## Cross-references
  CAS: 143-74-8
  PubChem: 7848263
  ChEBI: 31991
  LigandBox: D01200
  NIKKAJI: J5.823H
